Cytidine Diphosphate
Homo sapiens, Comparative Toxicogenomics Database, MeSH D003565

Effects on cell and tissue processes:
- [[Plasticizers co-treated with Cosmetics co-treated with Flame Retardants co-treated with perfluorooctanoic acid co-treated with Phytoestrogens] affects CDP metabolic process] which affects the abundance of Cytidine Diphosphate, in MCF-7 Cells (PMID 33325755)
- [Methotrexate affects nucleotide metabolic process] which results in decreased abundance of Cytidine Diphosphate, in Breast, Cell Line, Tumor (PMID 34953855)
- [Pyrimethamine affects nucleotide metabolic process] which results in decreased abundance of Cytidine Diphosphate, in Breast, Cell Line, Tumor (PMID 34953855)
- [Zoledronic Acid affects regulation of cellular metabolic process] which results in increased abundance of Cytidine Diphosphate, in Kidney Tubules, Proximal, Epithelial Cells, Cell Line (PMID 28871336)
- [Ceramides affects regulation of phospholipid metabolic process] which results in increased abundance of Cytidine Diphosphate, in HL-60 Cells (PMID 9727944)
- [chelerythrine affects regulation of phospholipid metabolic process] which results in increased abundance of Cytidine Diphosphate, in HL-60 Cells (PMID 9727944)
- [Etoposide affects regulation of phospholipid metabolic process] which results in increased abundance of Cytidine Diphosphate, in HL-60 Cells (PMID 9727944)
